Automatic matches of the figure's words to Homo sapiens gene names (unchecked): JAK1, STAT2, STAT1, TLR3, TLR7, MYD88, MAVS, IRAK4, TRAF6, TRAF3, TANK, IRF3, IRF7, IRF9

Caption: Interferon signaling pathway altered by Ns. TLR7 pathway's arrows are in orange and activation leads to activation of NF-κB and IFN induction. TLR3 pathway's arrows are in yellow. Activation of TRIF by TLR3 can either activate TRAF3 or TRAF6. Whichever one is activated leads to slight variations in the cascade. The IFNR pathway's arrows are in green and the RIG-I pathway is in blue.
Paper: Respiratory Syncytial Virus's Non-structural Proteins: Masters of Interference. Elena Margaret Thornhill, et al. Front Cell Infect Microbiol. 2020;10:225. PMC7248305, F1
Pathway figure: Interferon signaling pathway altered by Ns
